A glycan

## Properties
- Mass: 1541.4 (PP-Dol)
- Composition: (GlcNAc)2 (Man)7 (PP-Dol)1

## Reactions
- Dolichyl phosphate D-mannose + G10595 <=> Dolichyl phosphate + G10596 (R06259, EC 2.4.1.259)
- Dolichyl phosphate D-mannose + G10596 <=> Dolichyl phosphate + G10597 (R06260, EC 2.4.1.260)

## Pathways
- N-Glycan biosynthesis (map00510)
- Metabolic pathways (map01100)

## Modules
- N-glycan precursor biosynthesis (M00055)

Name of this glycan: (GlcNAc)2 (Man)7 (PP-Dol)1
KEGG glycan G10596

## Cross-references
- CCSD
- :
- 6177
- 6178
- 6179
- 27485
- GlyTouCan:
- G72103RY
- JCGGDB:
- JCGG-STR000133
